Curated chemical-gene interactions, Comparative Toxicogenomics Database
Organism: Homo sapiens

Interactions in context:
- the compound inhibits the reaction [polydatin results in increased phosphorylation of MAPK7 protein] (PMID 28980048)
- the compound inhibits the reaction [FSL-1 lipoprotein, synthetic results in increased expression of MMP9 mRNA] (PMID 25200491)
- the compound inhibits the reaction [FSL-1 lipoprotein, synthetic results in increased secretion of MMP9 protein] (PMID 25200491)

Effects on cell and tissue processes:
- the compound inhibits the reaction [polydatin inhibits the reaction [Dopamine results in decreased ATP biosynthetic process]], in Neurons, Cell Line, Tumor (PMID 28980048)
- the compound inhibits the reaction [polydatin inhibits the reaction [Dopamine results in increased peptidase activity]], in Neurons, Cell Line, Tumor (PMID 28980048)

Compound: XMD 8-92 (MeSH C568790)
